Pathway figure: Flow chart of the recruitment pathway for patients included in the study
Paper: Radiomics of rectal cancer for predicting distant metastasis and overall survival. Mou Li, et al. World J Gastroenterol. 2020 Sep 7;26(33):5008-5021. PMC7476170, F1

Caption: Flow chart of the recruitment pathway for patients included in the study. CT: Computed tomography.
